Organism: Homo sapiens

Complexes listed under this subunit:
- [this subunit] x2 [PDB; PDB:4i5k]

Subunit: PPP2R3A